JNK cascade (Drosophila) ( Drosophila IMD pathway )

Organism: Drosophila melanogaster
Source: INOH (Pathway Commons 12) IEV_0000226; GO: JNK cascade (GO:0007254)

PMID: 9388784, 16716487, 16763552, 11402332, 11790549

Steps in order:

Reaction 1: Phosphorylation
Inputs: Hep
Outputs: Hep_p {phosphorylated}
Takes place in: cytosol
Catalyst: dTAK1_act, obsolete activation of JNKK activity
PMID: 14519762, 15037551, 15826489
Next: step 2

Reaction 2: Phosphorylation
Inputs: Bsk
Outputs: Bsk_p {phosphorylated}
Takes place in: cytosol
Catalyst: Hep_p {phosphorylated}, obsolete activation of JUN kinase activity
PMID: 10048301, 14519762, 15037551, 15826489, 11402332
Next: step 3

Reaction 3: Translocation
Inputs: Bsk_p {phosphorylated} [cytosol]
Outputs: Bsk_p {phosphorylated} [nucleus]
PMID: 9388784, 10048301, 16716487
Next: step 4

Reaction 4: Phosphorylation
Inputs: dAP1 {form 1}
Outputs: dAP1 {form 2}
Takes place in: nucleus
Catalyst: Bsk_p {phosphorylated}, JUN phosphorylation
Where:
  dAP1 {form 1} = complex of DJun (Jra), Dfos (kay)
  dAP1 {form 2} = complex of Dfos_p (kay) {phosphorylated}, DJun_p (Jra) {phosphorylated}
PMID: 10048301, 16716487, 11402332

Genes (5): Jra, Tak1, bsk, hep, kay